GABA-Transaminase Deficiency
Source: PathBank, through Pathway Commons. Organism: Homo sapiens.
Genes (9): ABAT, ALDH2, ALDH6A1, AOC3, CNDP1, DPYD, DPYS, GAD1, UPB1
Small molecules (22): 2-oxoglutaric acid; 3-aminopropanal; 3-oxopropanoic acid; 5,6-dihydrouracil; Coenzyme A; L-aspartic acid; L-glutamic acid; L-histidine; N(pros)-methyl-L-histidine; N-carbamoyl-beta-alanine; NAD(+); NADH; acetyl-CoA; ammonia; anserine; beta-alanine; carbon dioxide; carnosine; hydrogen peroxide; trimethylenediamine; uracil; water
The pairs below are inferred automatically from reactions and complexes. Any citations are for those, not for the pair itself.

Binary relations derived from the pathway's reactions:
ABAT catalyses a step that precedes the step catalysed by ALDH6A1 [PMID 1527093, 6418146, 10947204, 11238307, 15304357].
ALDH2 catalyses a step that precedes the step catalysed by ABAT [PMID 15304357].
Each of CNDP1, GAD1 catalyses a step that precedes the step catalysed by UPB1.
DPYD catalyses a step that precedes the step catalysed by DPYS [PMID 1512248, 8083224, 8221682, 8973361, 9718352, 14705962].
DPYS catalyses a step that precedes the step catalysed by DPYD; UPB1 [PMID 9718352, 10989446, 11508704, 15385443].
UPB1 catalyses a step that precedes the step catalysed by ABAT [PMID 11238307, 11508704]; DPYS.
Each of Coenzyme A, NAD(+), 3-oxopropanoic acid is consumed under control of ALDH6A1.
Each of water, anserine is consumed under control of CNDP1.
trimethylenediamine is consumed under control of AOC3.
carnosine is consumed under control of CNDP1 [PMID 4026801].
5,6-dihydrouracil is consumed under control of DPYD [PMID 1512248, 8221682]; DPYS [PMID 8973361, 9718352].
ammonia is consumed under control of UPB1.
beta-alanine is consumed under control of ABAT [PMID 15304357]; UPB1.
L-aspartic acid is consumed under control of GAD1.
uracil is consumed under control of DPYD [PMID 1512248, 8083224, 8221682, 14705962].
3-aminopropanal is consumed under control of ALDH2.
N-carbamoyl-beta-alanine is consumed under control of DPYS, UPB1.
2-oxoglutaric acid is consumed under control of ABAT.
Each of Coenzyme A, NAD(+), 3-oxopropanoic acid is used to produce NADH, acetyl-CoA, carbon dioxide.
water is used to produce L-histidine, beta-alanine.
trimethylenediamine is used to produce 3-aminopropanal, ammonia, hydrogen peroxide.
carnosine is used to produce L-histidine, beta-alanine [PMID 4026801].
5,6-dihydrouracil is used to produce uracil [PMID 1260500, 1512248, 8221682]; N-carbamoyl-beta-alanine.
ammonia is used to produce N-carbamoyl-beta-alanine.
beta-alanine is used to produce 3-oxopropanoic acid, L-glutamic acid, N-carbamoyl-beta-alanine.
L-aspartic acid is used to produce beta-alanine.
uracil is used to produce 5,6-dihydrouracil [PMID 1260500, 1512248, 8083224, 8221682].
3-aminopropanal is used to produce beta-alanine [PMID 12586697].
N-carbamoyl-beta-alanine is used to produce 5,6-dihydrouracil, ammonia, beta-alanine.
anserine is used to produce N(pros)-methyl-L-histidine, beta-alanine.
2-oxoglutaric acid is used to produce 3-oxopropanoic acid, L-glutamic acid.
ABAT controls production of 3-oxopropanoic acid, L-glutamic acid.
Each of ALDH2, GAD1 controls production of beta-alanine.
ALDH6A1 controls production of NADH, acetyl-CoA, carbon dioxide.
AOC3 controls production of ammonia [PMID 9653080, 16081681, 17400359, 19588076]; hydrogen peroxide [PMID 2051998, 3111885, 4156831, 7040832, 8255365, 8920635 and 19 more]; 3-aminopropanal [PMID 8920635, 9653080, 15035803].
CNDP1 controls production of L-histidine, beta-alanine [PMID 4026801]; N(pros)-methyl-L-histidine.
DPYD controls production of 5,6-dihydrouracil [PMID 1512248, 8083224, 8221682, 14705962]; uracil [PMID 1512248, 8221682].
DPYS controls production of 5,6-dihydrouracil, N-carbamoyl-beta-alanine.
UPB1 controls production of N-carbamoyl-beta-alanine, ammonia, beta-alanine.
Coenzyme A reacts with 3-oxopropanoic acid, NAD(+).
water reacts with carnosine.
NAD(+) reacts with 3-oxopropanoic acid.
ammonia reacts with beta-alanine, carbon dioxide.
carbon dioxide reacts with beta-alanine.
beta-alanine reacts with 2-oxoglutaric acid.